H2AC1 (Homo sapiens): relations recorded in Comparative Toxicogenomics Database
This database curates links between chemicals and genes. Its gene-to-gene pairs are inferred by rule, often only because both genes are linked to the same chemical, so the cited papers may not show a direct effect.

H2AC1 has its expression controlled by INS [PMID 28628672].
H2AC1 is affected by 2,2',4,4'-Tetrabromodiphenyl ether [PMID 31675489]; 2,3,7,8-tetrachlorodibenzodioxine [PMID 22574217]; 2,4,6-tribromophenol [PMID 31675489]; 2,4-dibromophenyl 2,4,6-tribromophenyl ether [PMID 31675489]; 3,3',5,5'-tetrabromobisphenol A [PMID 31675489]; 3-isobutyl-1-methyl-7H-xanthine [PMID 28628672]; Arsenic [PMID 31135185]; aldehyde [PMID 25014914]; benzo[a]pyrene [PMID 27901495]; bisphenol A [PMID 31601247, 31675489, 32145629]; bisphenol F [PMID 28628672]; butanal [PMID 26079696]; copper(II) sulfate [PMID 19549813]; decabromodiphenyl ether [PMID 31675489]; dexamethasone [PMID 28628672]; indometacin [PMID 28628672]; pentanal [PMID 26079696]; perfluorooctane-1-sulfonic acid [PMID 24301089]; propanal [PMID 26079696]; sulforaphane; valproic acid [PMID 29154799].